Canonical and noncanonical adenosinergic pathways
Realization of Osteolysis, Angiogenesis, Immunosuppression, and Drug Resistance by Extracellular Vesicles: Roles of RNAs and Proteins in Their Cargoes and of Ectonucleotidases of the Immunosuppressive Adenosinergic Noncanonical Pathway in the Bone Marrow Niche of Multiple Myeloma. Takashi Watanabe. Cancers (Basel). 2021 Jun;13(12):2969. PMC8231946, F1

Schematic representation of ectoenzymes expressed on the surface of two different cell types in the bone marrow microenvironment and enzymatic reaction chains with their substrates, involving canonical and noncanonical adenosinergic pathways. Ectoenzymes in black squares and bold arrows indicate the noncanonical pathway, whereas ectoenzymes in blue dotted squares along with dotted arrows indicate the canonical pathway. NADase: nicotinamide adenine dinucleotidase; ADP: adenosine diphosphate; NAD+: nicotinamide adenine dinucleotide+; Nic: nicotinamide; cADPR: cyclic adenosine diphosphate ribose; ADPR: adenosine diphosphate ribose; PPi: inorganic pyrophosphate; AMP: adenosine monophosphate; ATP: adenosine triphosphate; NPP: nucleotide pyrophosphatase/phosphodiesteras; P1 ADOR: purinergic type 1 adenosine receptor; 5′-NT: 5′-nucleotidase; NTPDase: nucleoside triphosphate diphosphohydrolase.

Automatic matches of the figure's words to Homo sapiens gene names (unchecked): ATP8A2, CD38, WDTC1, POMC, KRT16, PCSK1, ENPP1, PKD1, TPD52, APRT, MFAP1, NT5E, ENTPD1
